Organism: Streptococcus pyogenes serotype M18 (strain MGAS8232)

Member: D-alanine--D-alanine ligase, gene ddl (spyM18_1431), UniProt Q8P0C4, EC 6.3.2.4
  2 D-alanine + ATP = D-alanyl-D-alanine + ADP + phosphate + H(+) [RHEA:11224]
  Cofactors: Mg(2+), Mn(2+)
  Location: Cytoplasm
  Evidence for the pathway: by sequence model
Member: Phospho-N-acetylmuramoyl-pentapeptide-transferase, gene mraY (spyM18_1673), UniProt Q8NZY2, EC 2.7.8.13
  UDP-N-acetyl-alpha-D-muramoyl-L-alanyl-gamma-D-glutamyl-L-lysyl-D-alanyl-D-alanine + di-trans,octa-cis-undecaprenyl phosphate = Mur2Ac(oyl-L-Ala-gamma-D-Glu-L-Lys-D-Ala-D-Ala)-di-trans,octa-cis-undecaprenyl diphosphate + UMP [RHEA:21920]
  Cofactors: Mg(2+)
  Location: Cell membrane; Multi-pass membrane protein
  Function: Catalyzes the initial step of the lipid cycle reactions in the biosynthesis of the cell wall peptidoglycan: transfers peptidoglycan precursor phospho-MurNAc-pentapeptide from UDP-MurNAc-pentapeptide onto the lipid carrier undecaprenyl phosphate, yielding undecaprenyl-pyrophosphoryl-MurNAc-pentapeptide, known as lipid I.
  Evidence for the pathway: by sequence model
Member: UDP-N-acetylglucosamine 1-carboxyvinyltransferase 1, gene murA1 (spyM18_0821), UniProt P65459, EC 2.5.1.7
  phosphoenolpyruvate + UDP-N-acetyl-alpha-D-glucosamine = UDP-N-acetyl-3-O-(1-carboxyvinyl)-alpha-D-glucosamine + phosphate [RHEA:18681]
  Location: Cytoplasm
  Function: Cell wall formation. Adds enolpyruvyl to UDP-N-acetylglucosamine.
  Evidence for the pathway: by sequence model
Member: UDP-N-acetylglucosamine 1-carboxyvinyltransferase 2, gene murA2 (spyM18_1371), UniProt Q8P0G7, EC 2.5.1.7
  phosphoenolpyruvate + UDP-N-acetyl-alpha-D-glucosamine = UDP-N-acetyl-3-O-(1-carboxyvinyl)-alpha-D-glucosamine + phosphate [RHEA:18681]
  Location: Cytoplasm
  Evidence for the pathway: by sequence model
Member: UDP-N-acetylenolpyruvoylglucosamine reductase, gene murB (spyM18_1063), UniProt Q8P150, EC 1.3.1.98
  UDP-N-acetyl-alpha-D-muramate + NADP(+) = UDP-N-acetyl-3-O-(1-carboxyvinyl)-alpha-D-glucosamine + NADPH + H(+) [RHEA:12248]
  Cofactors: FAD
  Location: Cytoplasm
  Evidence for the pathway: by sequence model
Member: UDP-N-acetylmuramate--L-alanine ligase, gene murC (spyM18_0398), UniProt Q8P2E1, EC 6.3.2.8
  UDP-N-acetyl-alpha-D-muramate + L-alanine + ATP = UDP-N-acetyl-alpha-D-muramoyl-L-alanine + ADP + phosphate + H(+) [RHEA:23372]
  Location: Cytoplasm
  Function: Cell wall formation.
  Evidence for the pathway: by sequence model
Member: UDP-N-acetylmuramoylalanine--D-glutamate ligase, gene murD (spyM18_1542), UniProt Q8P063, EC 6.3.2.9
  UDP-N-acetyl-alpha-D-muramoyl-L-alanine + D-glutamate + ATP = UDP-N-acetyl-alpha-D-muramoyl-L-alanyl-D-glutamate + ADP + phosphate + H(+) [RHEA:16429]
  Location: Cytoplasm
  Evidence for the pathway: by sequence model
Member: UDP-N-acetylmuramoyl-L-alanyl-D-glutamate--L-lysine ligase, gene murE (spyM18_0440), UniProt Q8P2B4, EC 6.3.2.7
  UDP-N-acetyl-alpha-D-muramoyl-L-alanyl-D-glutamate + L-lysine + ATP = UDP-N-acetyl-alpha-D-muramoyl-L-alanyl-gamma-D-glutamyl-L-lysine + ADP + phosphate + H(+) [RHEA:17969]
  Location: Cytoplasm
  Evidence for the pathway: by sequence model
Member: UDP-N-acetylglucosamine--N-acetylmuramyl-(pentapeptide) pyrophosphoryl-undecaprenol N-acetylglucosamine transferase, gene murG (spyM18_1541), UniProt P65484, EC 2.4.1.227
  Mur2Ac(oyl-L-Ala-gamma-D-Glu-L-Lys-D-Ala-D-Ala)-di-trans,octa-cis-undecaprenyl diphosphate + UDP-N-acetyl-alpha-D-glucosamine = beta-D-GlcNAc-(1->4)-Mur2Ac(oyl-L-Ala-gamma-D-Glu-L-Lys-D-Ala-D-Ala)-di-trans,octa-cis-undecaprenyl diphosphate + UDP + H(+) [RHEA:23192]
  Location: Cell membrane; Peripheral membrane protein; Cytoplasmic side
  Function: Cell wall formation. Catalyzes the transfer of a GlcNAc subunit on undecaprenyl-pyrophosphoryl-MurNAc-pentapeptide (lipid intermediate I) to form undecaprenyl-pyrophosphoryl-MurNAc-(pentapeptide)GlcNAc (lipid intermediate II).
  Evidence for the pathway: by sequence model
Member: Glutamate racemase, gene murI (spyM18_0411), UniProt Q8P2D3, EC 5.1.1.3
  L-glutamate = D-glutamate [RHEA:12813]
  Function: Provides the (R)-glutamate required for cell wall biosynthesis.
  Evidence for the pathway: by sequence model

Pathway: peptidoglycan biosynthesis (cell wall biogenesis) in Streptococcus pyogenes serotype M18 (strain MGAS8232).
